Organism: Desulfitobacterium hafniense (strain Y51)

Sub-pathway: 4-methyl-5-(2-phosphoethyl)-thiazole from 5-(2-hydroxyethyl)-4-methylthiazole
Step 1 of 1: Hydroxyethylthiazole kinase, gene thiM (DSY1402), UniProt Q24XQ1, EC 2.7.1.50
  5-(2-hydroxyethyl)-4-methylthiazole + ATP = 4-methyl-5-(2-phosphooxyethyl)-thiazole + ADP + H(+) [RHEA:24212]
  Cofactors: Mg(2+)
  Function: Catalyzes the phosphorylation of the hydroxyl group of 4-methyl-5-beta-hydroxyethylthiazole (THZ).
  Evidence for the pathway: by sequence model

Sub-pathway: thiamine phosphate from 4-amino-2-methyl-5-diphosphomethylpyrimidine and 4-methyl-5-(2-phosphoethyl)-thiazole
Step 1 of 1: Thiamine-phosphate synthase, gene thiE (DSY1403), UniProt Q24XQ0, EC 2.5.1.3
  2-[(2R,5Z)-2-carboxy-4-methylthiazol-5(2H)-ylidene]ethyl phosphate + 4-amino-2-methyl-5-(diphosphooxymethyl)pyrimidine + 2 H(+) = thiamine phosphate + CO2 + diphosphate [RHEA:47844]
  2-(2-carboxy-4-methylthiazol-5-yl)ethyl phosphate + 4-amino-2-methyl-5-(diphosphooxymethyl)pyrimidine + 2 H(+) = thiamine phosphate + CO2 + diphosphate [RHEA:47848]
  4-methyl-5-(2-phosphooxyethyl)-thiazole + 4-amino-2-methyl-5-(diphosphooxymethyl)pyrimidine + H(+) = thiamine phosphate + diphosphate [RHEA:22328]
  Cofactors: Mg(2+)
  Evidence for the pathway: by sequence model

Pathway: thiamine diphosphate biosynthesis (cofactor biosynthesis) in Desulfitobacterium hafniense (strain Y51).
